FABP12 (Homo sapiens): relations recorded in Comparative Toxicogenomics Database

FABP12 is affected by aflatoxin B1 [PMID 30157460]; permethrin [PMID 37047231]; rotenone [PMID 29955902].